Organism: Homo sapiens
Type: enzyme
EC: 2.6.1.2
Location: Cytoplasm
General function: Involved in 1-aminocyclopropane-1-carboxylate synthase activity
Specific function: Catalyzes the reversible transamination between alanine and 2-oxoglutarate to form pyruvate and glutamate. Participates in cellular nitrogen metabolism and also in liver gluconeogenesis starting with precursors transported from skeletal muscles (By similarity).
Domains: Aminotran_1_2 (PF00155)

Reactions:
reaction R00258 (experimental data)

Associated metabolites:
Pyridoxal 5'-phosphate; L-Alanine (PMID 17319845, 17403374, 17163821, 17353078); Pyruvic acid; Oxoglutaric acid; L-Glutamic acid (PMID 16854580); Famotidine; Phenelzine (PMID 19203467, 11775064, 1881457)

Pathways:
2-Hydroxyglutric Aciduria (D And L Form) (SMP00136); 4-Hydroxybutyric Aciduria/Succinic Semialdehyde Dehydrogenase Deficiency (SMP00243); Alanine, aspartate and glutamate metabolism (map00250); Alanine, aspartate and glutamate metabolism (map00250); Argininemia (SMP00357); Argininosuccinic Aciduria (SMP00003); Carbamoyl Phosphate Synthetase Deficiency (SMP00002); Citrullinemia Type I (SMP00001); Glucose-Alanine Cycle (SMP00127); Glutamate Metabolism (SMP00072); Homocarnosinosis (SMP00385); Hyperinsulinism-Hyperammonemia Syndrome (SMP00339); L-alanine degradation via transaminase pathway; Lactic Acidemia (SMP00313); Ornithine Transcarbamylase Deficiency (OTC Deficiency) (SMP00205); Primary Hyperoxaluria Type I (SMP00352); Pyruvate Carboxylase Deficiency (SMP00350); Succinic semialdehyde dehydrogenase deficiency (SMP00567); Urea Cycle (SMP00059)

Gene Ontology:
Biological process: L-alanine catabolic process; cellular amino acid biosynthetic process; gluconeogenesis; cellular nitrogen compound metabolic process
Cellular component: cytosol
Function: catalytic activity; pyridoxal phosphate binding; cofactor binding; transferase activity, transferring nitrogenous groups; lyase activity; carbon-sulfur lyase activity; transferase activity; 1-aminocyclopropane-1-carboxylate synthase activity; binding
Molecular function: pyridoxal phosphate binding; L-alanine:2-oxoglutarate aminotransferase activity
Process: metabolic process; biosynthetic process

References:
PMID 15489334, PMID 9119391, PMID 1931970, PMID 11863375

Protein: Alanine aminotransferase 1 (gene GPT, UniProt P24298, HMDBP00850, locus 8q24.3); also called ALT1, GPT 1, Glutamate pyruvate transaminase 1, Glutamic--alanine transaminase 1, Glutamic--pyruvic transaminase 1